Wnt signalling pathways
Wnt signalling in the development of axon, dendrites and synapses. Chun-Wei He, et al. Open Biol. 2018 Oct;8(10):180116. PMC6223216, Figure 1

Wnt signalling pathways. (a) The β-catenin-dependent Wnt signalling. (i) In the absence of Wnts, the Axin-APC (Adenomatous polyposis coli)-GSK3β (glycogen synthase kinase 3β) complex promotes the proteasomal degradation of β-catenin. (ii) Activation of the Frizzled receptors by Wnts, in some cases with the help of the LRP5/6 co-receptor, relieves β-catenin from degradation. β-catenin is then translocated into the nucleus, displacing the transcriptional repressor Groucho to regulate gene transcription together with the TCF (T cell factor) transcription factor. Dvl, Dishevelled. (b) The Wnt-PCP pathway based on findings from the Drosophila epithelia. Frizzled, Dishevelled (Dvl) and Diego are localized to the distal end of the cell, where they interact with Van Gogh and Prickle at the proximal end of a neighbouring cell. Flamingo is distributed at both the proximal and distal ends of the epithelial cell. (c) The Wnt-calcium and Wnt-cytoskeleton pathways. Activation of phospholipase C (PLC) triggers calcium release from the endoplasmic reticulum, leading to the activation of calcium-sensitive effectors such as protein kinase C (PKC) and CaMKII. Wnt signalling can also activates the Rho and Rac small GTPases, leading to remodelling of the actin cytoskeleton via c-Jun N-terminal kinase (JNK) and Rho-dependent protein kinase (ROCK).

Possible Homo sapiens genes, matched automatically to the figure's text: LRP6, LRP5, APC, RYK, RHO, VANGL2
